Relations of Homo sapiens RBM12B-AS1 in Comparative Toxicogenomics Database, through Pathway Commons

RBM12B-AS1 is affected by Lactic Acid [PMID 30851411]; Mercury [PMID 16823088]; S-(1,2-dichlorovinyl)-L-cysteine [PMID 35811015]; benzo[a]pyrene [PMID 27901495]; cisplatin [PMID 27392435]; lipopolysaccharide [PMID 35811015]; silicon dioxide [PMID 25895662]; valproic acid [PMID 29154799].